N-terminal-asparagine (cpd36444) in ModelSEED biochemistry

formula C4H8N2O2R, charge 1; SMILES *C(=O)[C@@H]([NH3+])CC(N)=O

Synonyms: (2S)-2,4-diamino-4-oxobutanoyl; Asn-; N-terminal L-asparagine residue; an N-terminal L-asparaginyl-[protein]

MetaCyc N-terminal-asparagine; ChEBI 50348

Formed in:
- H2O + N-Ac-L-methionyl-L-asparaginyl-Protein <=> N-Acetylmethionine + N-terminal-asparagine (rxn44930)
Consumed in:
- H2O + N-terminal-asparagine <=> NH3 + Proteins-With-N-Terminal-Asp (rxn47146, EC 3.5.1.121)